Organism: Stigeoclonium helveticum (Green alga)

Member: Light-independent protochlorophyllide reductase subunit B, gene chlB, UniProt Q06SE5, EC 1.3.7.7
  chlorophyllide a + oxidized 2[4Fe-4S]-[ferredoxin] + 2 ADP + 2 phosphate = protochlorophyllide a + reduced 2[4Fe-4S]-[ferredoxin] + 2 ATP + 2 H2O [RHEA:28202]
  Cofactors: [4Fe-4S] cluster
  Location: Plastid, chloroplast
  Evidence for the pathway: by sequence model
Member: Light-independent protochlorophyllide reductase iron-sulfur ATP-binding protein, gene chlL, UniProt Q06SC7, EC 1.3.7.7
  chlorophyllide a + oxidized 2[4Fe-4S]-[ferredoxin] + 2 ADP + 2 phosphate = protochlorophyllide a + reduced 2[4Fe-4S]-[ferredoxin] + 2 ATP + 2 H2O [RHEA:28202]
  Cofactors: [4Fe-4S] cluster
  Location: Plastid, chloroplast
  Function: Component of the dark-operative protochlorophyllide reductase (DPOR) that uses Mg-ATP and reduced ferredoxin to reduce ring D of protochlorophyllide (Pchlide) to form chlorophyllide a (Chlide). This reaction is light-independent. The L component serves as a unique electron donor to the NB-component of the complex, and binds Mg-ATP.
  Evidence for the pathway: by sequence model
Member: Light-independent protochlorophyllide reductase subunit N, gene chlN, UniProt Q06SE3, EC 1.3.7.7
  chlorophyllide a + oxidized 2[4Fe-4S]-[ferredoxin] + 2 ADP + 2 phosphate = protochlorophyllide a + reduced 2[4Fe-4S]-[ferredoxin] + 2 ATP + 2 H2O [RHEA:28202]
  Cofactors: [4Fe-4S] cluster
  Location: Plastid, chloroplast
  Function: Component of the dark-operative protochlorophyllide reductase (DPOR) that uses Mg-ATP and reduced ferredoxin to reduce ring D of protochlorophyllide (Pchlide) to form chlorophyllide a (Chlide). This reaction is light-independent. The NB-protein (ChlN-ChlB) is the catalytic component of the complex.
  Evidence for the pathway: by sequence model

Pathway: chlorophyll biosynthesis (light-independent) (porphyrin-containing compound metabolism) in Stigeoclonium helveticum (Green alga).
